MC1R (melanocortin 1 receptor (alpha melanocyte stimulating hormone receptor))
Signalling relations curated in SPIKE. Organism: Homo sapiens.

- Member of: Rhodopsin-alpha (family)